# SCRIB
Organism: Homo sapiens
Identifier: C0HLS1
Protein name: SCRIB overlapping open reading frame protein

Regulation collected from pathway and interaction resources:
- MAP3K3 (Mitogen-activated protein kinase kinase kinase 3) acts on SCRIB [PhosphoPoint, SPIKE; PMID 14743216, 17145710]
- UBE3A (Ubiquitin-protein ligase E3A) inhibits SCRIB [BioGRID, HINT, SIGNOR, SPIKE; PMID 16482544, 11027293]
- CTNNB1 (Catenin beta-1) activates SCRIB [SIGNOR; PMID 21255999]
- PRKACA (cAMP-dependent protein kinase catalytic subunit alpha) acts on SCRIB [SIGNOR, iPTMnet; PMID 20622900]
- ROCK1 (Rho-associated protein kinase 1) acts on SCRIB [PhosphoSite, iPTMnet; PMID 26101221]
- TSHR (Thyrotropin receptor) inhibits SCRIB [Lit-BM-17, NetPath, Wang; PMID 15775968]
- Signalling regulators without a cited paper, each acts on SCRIB: MAPK3 [iPTMnet]; TGFBR1, TGFBR2 [PhosphoPoint]
- hsa-miR-296 targets the mRNA of SCRIB [miRTarBase; PMID 21643016]
- Binding partners, no direction known: ADAM22 [HINT, IntAct; PMID 24550280, 30126976]; ADRA1D [HINT, IntAct; PMID 24550280, 26617989, 27382054]; APC [HINT, IntAct, SPIKE; PMID 16611247, 30126976]; ARHGEF7 [BioGRID, DOMINO, HINT, HPRD, IntAct, Lit-BM-17, SPIKE; PMID 24550280, 15975580, 19555689, 19041750, 21132015, 33961781, 35271311, 15182672, 20660256]; CTNND2 [HINT, IntAct; PMID 24550280, 30126976]; EXOSC10 [HPRD, SPIKE; PMID 15231747, 17145710]; GIT1 [DOMINO, HINT, IntAct, SPIKE; PMID 15975580, 19041750, 33961781]; GUCY1A2 [HINT, IntAct, Lit-BM-17; PMID 24550280, 30126976]; KCNJ12 [HINT, IntAct; PMID 24550280, 30126976]; KCNJ4 [HINT, IntAct; PMID 24550280, 30126976]; MAPK12 [HINT, IntAct, Lit-BM-17; PMID 24550280, 30126976]; MCC [DOMINO, HINT, IntAct, Lit-BM-17, SPIKE; PMID 19555689, 29144123, 30126976, 31317644, 33961781]; NET1 [HINT, IntAct; PMID 24550280, 30126976]; PHLPP1 [HINT, IntAct; PMID 19615732, 21701506, 33961781]; PKP4 [HINT, IntAct, Lit-BM-17; PMID 24550280, 30126976]; PPP1CC [HINT, LMPID; PMID 24366813, 33961781, 23359326]; RALBP1 [HINT, IntAct; PMID 24550280, 30126976]; RPS6KA2 [HINT, IntAct; PMID 29144123, 30126976]; SLC15A5 [HINT, IntAct; PMID 24550280, 30126976]; SLC6A12 [HINT, Lit-BM-17; PMID 21525870, 24550280]; TJP2 [DOMINO, HINT, HPRD, IntAct, Lit-BM-17, SPIKE; PMID 15975580, 33961781]; TRIP6 [DOMINO, HPRD, Lit-BM-17, SPIKE; PMID 16137684]

Intercellular roles and location: adherens junction, intracellular, plasma membrane
SIGNOR pathways: Neurotransmitters release
NetPath pathways: Epidermal growth factor receptor (EGFR); Thymic stromal lymphopoietin (TSLP); Thyroid-stimulating hormone (TSH)